SENA_COLUMELLA_13/0HRS_M_UP
Arabidopsis thaliana, PlantGSEA

Induced columella markers at regeneration 13 hrs compared to regeneration 0 hrs (Table S2 PubmedID:19182776)

Plants rely on the maintenance of stem cell niches at their apices for the continuous growth of roots and shoots. However, although the developmental plasticity of plant cells has been demonstrated, it is not known whether the stem cell niche is required for organogenesis. Here we explore the capacity of a broad range of differentiating cells to regenerate an organ without the activity of a stem cell niche. Using a root-tip regeneration system in Arabidopsis thaliana to track the molecular and functional recovery of cell fates, we show that re-specification of lost cell identities begins within hours of excision and that the function of specialized cells is restored within one day. Critically, regeneration proceeds in plants with mutations that fail to maintain the stem cell niche. These results show that stem-cell-like properties that mediate complete organ regeneration are dispersed in plant meristems and are not restricted to niches, which nonetheless seem to be necessary for indeterminate growth. This regenerative reprogramming of an entire organ without transition to a stereotypical stem cell environment has intriguing parallels to recent reports of induced transdifferentiation of specific cell types in the adult organs of animals

Authors: Liming Lai and Xijin Ge
Collection: Literature

Genes (11):
ADF5 AT1G21340 AT1G62290 AT4G16260 AT4G25835 AT5G06330 CEL5 COL5 GH3.17 NHL1 SSL2
